Protein lin-28 homolog A (gene LIN28A, UniProt Q9H9Z2, HMDBP10913, locus 1p36.11); also called Lin-28A, Zinc finger CCHC domain-containing protein 1

Organism: Homo sapiens
Location: Nucleus; Cytoplasm; nucleolus
General function: Involved in nucleic acid binding
Specific function: Acts as a 'translational enhancer', driving specific mRNAs to polysomes and thus increasing the efficiency of protein synthesis. Its association with the translational machinery and target mRNAs results in an increased number of initiation events per molecule of mRNA and, indirectly, in stabilizing the mRNAs. Binds IGF2 mRNA, MYOD1 mRNA, ARBP/36B4 ribosomal protein mRNA and its own mRNA. Essential for skeletal muscle differentiation program through the translational up-regulation of IGF2 expression. Acts as a suppressor of microRNA (miRNA) biogenesis by specifically binding the precursor let-7 (pre-let- 7), a miRNA precursor. Acts by binding pre-let-7 and recruiting ZCCHC11/TUT4 uridylyltransferase, leading to the terminal uridylation of pre-let-7. Uridylated pre-let-7 miRNAs fail to be processed by Dicer and undergo degradation. Degradation of pre- let-7 in embryonic stem (ES) cells contributes to the maintenance of ES cells. In contrast, LIN28A down-regulation in neural stem cells by miR-125, allows the processing of pre-let-7. Specifically recognizes the 5'-GGAG-3' motif in the terminal loop of pre-let-7. Also recognizes and binds non pre-let-7 pre-miRNAs that contain the 5'-GGAG-3' motif in the terminal loop, leading to their terminal uridylation and subsequent degradation
Domains: zf-CCHC (PF00098), CSD (PF00313)

Associated metabolites
Zinc

Gene Ontology
Function: cation binding; dna binding; nucleic acid binding; zinc ion binding; transition metal ion binding; binding; metal ion binding; ion binding
Process: biological regulation; regulation of biological process; regulation of metabolic process; regulation of macromolecule metabolic process; regulation of gene expression; regulation of transcription; regulation of transcription, dna-dependent

References
PMID 14702039, PMID 15489334, PMID 16710414, PMID 12798299, PMID 15003116, PMID 14688391, PMID 15614775, PMID 15722555, PMID 16227573, PMID 17617744, PMID 18951094, PMID 19703396, PMID 19483683